Cerkl (MGI:MGI:3037816)
Organism: Mus musculus
Type: Gene Ontology causal activity model

Annotated activities:
- Cerkl acts causally upstream of or within sphingolipid biosynthetic process [PMID 23501591]
- Cerkl has not ceramide kinase activity [PMID 23501591]
- Cerkl has sphingolipid binding [PMID 23501591]
Other statements:
- Cerkl (located in cytoplasm (part of photoreceptor cell)) [PMID 21151604]
- Cerkl (located in nucleus (part of photoreceptor cell)) [PMID 21151604]
- Cerkl (located in nucleus (part of retinal ganglion cell)) [PMID 23142158]
- Cerkl (located in perinuclear region of cytoplasm (part of photoreceptor cell)) [PMID 21151604]
- Cerkl (located in photoreceptor inner segment (part of photoreceptor cell; part of retina inner nuclear layer)) [PMID 23142158]
- Cerkl (located in photoreceptor outer segment (part of retina inner nuclear layer; part of photoreceptor cell)) [PMID 23142158]